# Thiolase-like superfamily, HMG-CoA synthase
Organism: Homo sapiens
Source: UniProt family, family

Members (2):
HMGCS1, HMGCS2